Glycolysis and molecular targets of glycolytic inhibitors
Emerging Metabolic Targets in the Therapy of Hematological Malignancies. Zaira Leni, et al. Biomed Res Int. 2013;2013:946206. PMC3759275, F1

Glycolysis and molecular targets of glycolytic inhibitors. The solid arrows indicate glycolytic reactions. 2-Deoxyglucose (2-DG) inhibits hexokinase (HK), inducing early blockage of glycolytic pathway. 3-Bromopyruvate (3BrPA) inhibits HK and glyceraldehyde-3-phosphate dehydrogenase (GAPDH), both blocking glycolytic flux. [3-dihydroxy-6-methyl-7-(phenylmethyl)-4-propylnaphthalene-1-carboxilic acid] (FX11) inhibits lactate dehydrogenase (LDH), further preventing the lactate production. Dichloroacetate (DCA) inhibits pyruvate dehydrogenase kinase (PDK), limiting the acetyl-CoA production by pyruvate dehydrogenase (PDH). GLUT1, glucose transport 1; HK, hexokinase; PGI, phosphoglucose isomerase; PFK, phosphofructokinase; TPI, triosephosphate isomerase; GAPDH, glyceraldehyde-3-phosphate dehydrogenase; PGK, phosphoglycerate kinase; PGM, phosphoglycerate mutase; ENO1, enolase; PK, pyruvate kinase; LDH, lactate dehydrogenase; PDH: pyruvate dehydrogenase; PDK, pyruvate dehydrogenase kinase.
